L-asparagine degradation I

Organisms with evidence: Zea mays, Arabidopsis thaliana
Source: PlantCyc 17.0

Identifier: ASPARAGINE-DEG1-PWY
Pathway class: L-asparagine Degradation

Summary:
Asparagine is the first amino acid discovered in plants. It is the major nitrogen transport and storage compound. In plants, asparagine is further metabolized in two routes, via asparaginase (see asparagine degradation I) or asparagine aminotransferase (see asparagine degradation II). Studies in pea suggested that the predominant route differs in different tissues. The asparaginase pathway predominates in seeds, whereas the aminotransferase pathway predominates in leaves. In the asparaginase pathway, as depicted here, asparagine is deaminated to release aspartate and ammonia. The liberated ammonia is reassimilated and utilized in synthesis of all nitrogen-containing-compounds of the cell and in particular the amino acids. In plants, there is no evidence that the other product aspartate is further metabolized to phosphoenolpyruvate as depicted in the MetaCyc human pathway (asparagine degradation I).

Steps:
1. L-asparagine + H2O => L-aspartate + ammonium (EC 3.5.1.38, 3.5.1.1; ASPARAGHYD-RXN)
   enzyme: asparaginase [Arabidopsis thaliana], encoded by AT5G08100, AT3G16150

Genes (2): AT5G08100, AT3G16150
